thallium acetate
Rattus norvegicus, Comparative Toxicogenomics Database, MeSH C026995

Thallium acetate results in decreased activity of protein:
- Sod1 (PMID 15833379)
